NET
Class: transporter
Family: Monoamine transporter subfamily
Genes: human SLC6A2; mouse Slc6a2; rat Slc6a2

Ligands:
- Approved drug: amitriptyline (inhibitor, inhibition, non-selective; pKi 6.5; human; PMID 23602445)
- Approved drug: amoxapine (inhibitor, inhibition, non-selective; pKi 7.9; human)
- Approved drug: atomoxetine (inhibitor, inhibition, non-selective; pKd 8.7; human; PMID 9871604)
- Approved drug: bupropion (inhibitor, inhibition, non-selective; pKi 6.4; human; PMID 19442525)
- Approved drug: centanafadine (inhibitor, inhibition; pIC50 8.0; human; PMID 39952098)
- Approved drug: citalopram (inhibitor, inhibition; pKi 3.0; human; PMID 23168018)
- Approved drug: clomipramine (inhibitor, inhibition; pKd 7.4; human; PMID 9537821)
- Approved drug: desipramine (inhibitor, inhibition, non-selective; pKi 8.7; human; PMID 20462211)
- Approved drug: desvenlafaxine (inhibitor, inhibition, family selective; pKi 6.2; human; PMID 24900709)
- Approved drug: dexamfetamine (inhibitor, inhibition, non-selective; pKi 7.0; human; PMID 23602445)
- Approved drug: dexmethylphenidate (inhibitor, inhibition; pKi 6.6; rat; PMID 17489581)
- Approved drug: dosulepin (inhibitor, inhibition, non-selective; pKi 7.3; human; PMID 9537821)
- Approved drug: doxepin (inhibitor, inhibition; pKi 7.5; human)
- Approved drug: duloxetine (inhibitor, inhibition; pKi 8.2; human; PMID 23084899)
- Approved drug: imipramine (inhibitor, inhibition, non-selective; pKi 7.8; human)
- Approved drug: levomilnacipran (inhibitor, inhibition; pIC50 7.4; human; PMID 18468895)
- Approved drug: lofepramine (inhibitor, inhibition; pKi 8.3; human; PMID 9537821)
- Approved drug: maprotiline (inhibitor, inhibition, selective; pKi 7.9; human; PMID 19836247)
- Approved drug: mazindol (inhibitor, inhibition, selective; pKi 8.9; human)
- Approved drug: methylphenidate (inhibitor, inhibition, selective; pIC50 7.2; human)
- Approved drug: mianserin (inhibitor, inhibition; pKi 7.6; rat; PMID 6747993)
- Approved drug: milnacipran (inhibitor, inhibition; pIC50 9.1; human; PMID 23347683)
- Approved drug: nefazodone (inhibitor, inhibition, non-selective; pKd 6.4; human; PMID 9871604)
- Approved drug: nomifensine (inhibitor, inhibition, selective; pKi 8.1; human)
- Approved drug: nortriptyline (inhibitor, inhibition, non-selective; pKi 8.2; human; PMID 10715164)
- Approved drug: phenelzine (inhibitor, inhibition; pKi 5.0; human; PMID 9537821)
- Approved drug: protriptyline (inhibitor, inhibition, selective; pKi 8.2; human; PMID 18983139)
- Approved drug: protriptyline (inhibitor, inhibition, selective; pIC50 8.8; human; PMID 22420844)
- Approved drug: protriptyline (inhibitor, inhibition, selective; pKd 8.9; human; PMID 9537821)
- Approved drug: quetiapine (inhibitor, inhibition; pKi 6.0; human; PMID 18059438)
- Approved drug: reboxetine (inhibitor, inhibition, selective; pKi 8.0; human; PMID 10812041)
- Approved drug: sibutramine (inhibitor, inhibition, family selective; pKi 5.2; human)
- Approved drug: solriamfetol (inhibitor, inhibition; pIC50 5.4; human; PMID 29891587)
- Approved drug: solriamfetol (inhibitor, inhibition; pKi 5.4; human; PMID 29891587)
- Approved drug: tapentadol (inhibitor, inhibition; pKi 5.1; human; PMID 17656655)
- Approved drug: toludesvenlafaxine (inhibitor, inhibition; pIC50 6.1; human; PMID 31617718)
- Approved drug: trimipramine (inhibitor, inhibition, non-selective; pKi 5.6; human; PMID 9537821)
- Approved drug: venlafaxine (inhibitor, inhibition; pIC50 6.3; human; PMID 20378347)
- Approved drug: ziprasidone (inhibitor, inhibition; pKi 7.3; rat; PMID 18595716)
- Approved drug: zotepine (inhibitor, inhibition; pIC50 7.2; human; PMID 20223878)
- N-desalkylquetiapine (inhibitor, inhibition; pKi 7.9; human; PMID 18059438)
- H05 (inhibitor, inhibition; pKi 8.2; rat; PMID 29615471)
- [3H]mazindol (inhibitor, inhibition, non-selective; pKd 9.3; rat; PMID 15300361)
- [3H]nisoxetine (inhibitor, inhibition, non-selective; pKd 8.4; human)
- nisoxetine (inhibitor, inhibition, selective; pKi 8.4; human)
- norzotepine (inhibitor, inhibition; pIC50 8.0; human; PMID 20223878)